UBE2N-UBE2V2
Signalling relations curated in SPIKE. Organism: Homo sapiens.
Proc Natl Acad Sci U S A. 2006  103:18107-12

The ubiqitination of PCNA require also the  SHPRH gene product

Here we show that SHPRH is a functional homolog of Rad5. Similar to Rad5, SHPRH physically interacts with the Rad6-Rad18 and Mms2-Ubc13 complexes, and we show that SHPRH protein is a ubiquitin ligase indispensable for Mms2-Ubc13-dependent polyubiquitylation of proliferating cell nuclear antigen.

Complex with members: UBE2N, UBE2V2
Downstream: UBE2N-UBE2V2 activates (+) PCNA by ubiquitination. Polyubiquitination [Unk 2006, PMID 17108083]